A compound

[Properties]
* Formula: C21H26N2O7
* Exact mass: 418.1740
* Mol weight: 418.44

Name of this compound: Nimodipine
KEGG compound C07267

[Comment]
* Same as: D00438

[Cross-references]
* CAS: 66085-59-4
* PubChem: 9476
* ChEBI: 7575
* J-GLOBAL: J19.052G
